santalene biosynthesis II (MetaCyc pathway; reactions matched in BKMS-react)

1. (2E,6E)-farnesyl diphosphate = (S)-beta-bisabolene + diphosphate
   enzyme: (S)-beta-bisabolene synthase (EC 4.2.3.55) [Arabidopsis thaliana BS]
   note: natural substrates
   ids: MetaCyc RXN-8429; BRENDA BR49263
2. (2E,6E)-farnesyl diphosphate = (-)-exo-alpha-bergamotene + diphosphate
   enzyme: exo-alpha-bergamotene synthase (EC 4.2.3.81)
   note: natural substrates
   ids: MetaCyc RXN-8621; BRENDA BR49780
3. (2E,6E)-farnesyl diphosphate = (+)-alpha-santalene + diphosphate
   enzyme: alpha-santalene synthase (EC 4.2.3.82)
   note: natural substrates
   ids: MetaCyc RXN-12493; BRENDA BR49782
4. (2E,6E)-farnesyl diphosphate = (-)-beta-santalene + diphosphate
   enzyme: beta-santalene synthase (EC 4.2.3.83)
   note: natural substrates
   ids: MetaCyc RXN-12494; BRENDA BR49783,BS415488
Gene names in square brackets are Swiss-Prot proteins with that EC number.